A KEGG ortholog group

[Reactions catalysed]
Phytyl diphosphate + Homogentisate <=> 2-Methyl-6-phytylquinol + Diphosphate + CO2 (R07500)
Geranylgeranyl diphosphate + Homogentisate <=> Diphosphate + 6-Geranylgeranyl-2-methylbenzene-1,4-diol + CO2 (R10708)

[Pathways]
Ubiquinone and other terpenoid-quinone biosynthesis (map00130)
Metabolic pathways (map01100)
Biosynthesis of secondary metabolites (map01110)
Biosynthesis of cofactors (map01240)

[Modules]
Tocopherol/tocotorienol biosynthesis, homogentisate + phytyl/geranylgeranyl-PP => tocopherol/tocotorienol (M00112)

[Functional classification]
KEGG Orthology (KO) > Brite Hierarchies > Protein families: metabolism > Prenyltransferases
Enzymes > 2. Transferases > 2.5  Transferring alkyl or aryl groups, other than methyl groups > 2.5.1  Transferring alkyl or aryl groups, other than methyl groups (only sub-subclass identified to date) > 2.5.1.115  homogentisate phytyltransferase
Enzymes > 2. Transferases > 2.5  Transferring alkyl or aryl groups, other than methyl groups > 2.5.1  Transferring alkyl or aryl groups, other than methyl groups (only sub-subclass identified to date) > 2.5.1.116  homogentisate geranylgeranyltransferase
Prenyltransferases > Compound prenylation > HGA prenyltransferase

This ortholog is homogentisate phytyltransferase / homogentisate geranylgeranyltransferase.
KEGG ortholog K09833
Symbol: HPT, HGGT, ubiA
EC: 2.5.1.115, 2.5.1.116

[Genes in model organisms]
Arabidopsis thaliana (thale cress): HPT1
Oryza sativa japonica (Japanese rice): HGGT, 4341724, HPT1
Synechocystis sp. PCC 6803: slr1736

[Cross-references]
COG: COG0382
GO: 0010176 0010356

[References]
Collakova E and DellaPenna D. Isolation and functional analysis of homogentisate phytyltransferase from Synechocystis sp. PCC 6803 and Arabidopsis. Plant Physiol 127:1113-24 (2001) doi:10.1104/pp.010421
Cahoon EB et al. Metabolic redesign of vitamin E biosynthesis in plants for tocotrienol production and increased antioxidant content. Nat Biotechnol 21:1082-7 (2003) doi:10.1038/nbt853
